Source: MetaCyc pathway diagram

Processes:
1. H2O + methylglyoxal + NADP+ => pyruvate + NADPH + 2 H+
   catalysed by: 2-oxoaldehyde dehydrogenase

This is the pathway methylglyoxal degradation II

Identifier: PWY-5462
